N-(1-deoxy-beta-D-fructopyranos-1-yl)glycine + O2 + H2O = 2-dehydro-D-glucose + glycine + H2O2
Rhea reaction RHEA:77783

Participants:
- N-(1-deoxy-beta-D-fructopyranos-1-yl)glycine [N-(1-deoxy-β-D-fructopyranos-1-yl)glycine betaine]: CHEBI:228140; formula C8H15NO7, charge 0; SMILES O=C([O-])C[NH2+]C[C@@]1(O)OC[C@@H](O)[C@@H](O)[C@@H]1O
- O2 [dioxygen]: CHEBI:15379; formula O2, charge 0; SMILES O=O
- H2O [water]: CHEBI:15377; formula H2O, charge 0; SMILES O
- 2-dehydro-D-glucose [2-dehydro-D-glucopyranose]: CHEBI:16609; formula C6H10O6, charge 0; SMILES O=C1C(O)O[C@H](CO)[C@@H](O)[C@@H]1O
- glycine [glycine zwitterion]: CHEBI:57305; formula C2H5NO2, charge 0; SMILES [NH3+]CC(=O)[O-]
- H2O2 [hydrogen peroxide]: CHEBI:16240; formula H2O2, charge 0; SMILES OO
Reaction SMILES (left to right): O=C([O-])C[NH2+]C[C@@]1(O)OC[C@@H](O)[C@@H](O)[C@@H]1O.O=O.[H]O[H]>>O=C1C(O)O[C@H](CO)[C@@H](O)[C@@H]1O.[NH3+]CC(=O)[O-].[H]OO[H]
Status: approved, chemically balanced.
Cross-references: MetaCyc RXN-22781
Comment: Multi-step reaction: RHEA:77799 + RHEA:77803 Published in: Horiuchi, T., Kurokawa, T. and Saito, N. Purification and properties of fructosyl-amino acid oxidase from Corynebacterium sp. 2-4-1. Agr Biol Chem Tokyo 53 (1989) 103–110. DOI: 10.1080/00021369.1989.10869245
Specific form of: an N-(1-deoxy-beta-D-fructopyranos-1-yl)amine + O2 + H2O = an aliphatic amine + 2-dehydro-D-glucose + H2O2 (RHEA:77787)

Literature: PMID:14568004, PMID:12506967
